Regulon: OapR regulon
Species: Burkholderia phymatum STM815
Database: RegPrecise 3
Biological process: Amino acid metabolism
Regulator family: GntR/MocR
Regulator locus tag: Bphy_4469
Regulog: OapR - Burkholderia
Regulator type: Transcription factor
Size: 1 genes in 1 operons
Method: comparative genomics reconstruction; positions are relative to the first gene's start codon

Regulated operons:
Operon oapT
  Site: ACCAGCACAGTC-(11)-ACCAGCACAGTT-(16)-AACTGTTTATGT at -116 (score 14.5)
  oapT (Bphy_4468): Omega-amino acid--pyruvate aminotransferase (EC 2.6.1.18), PLP dependent
